FBLN2: pathway-derived functional interactions
Reactome functional interaction network. Organism: Homo sapiens.

FBLN2 is functionally linked, without direction, to [same complex, shared input] MFAP2, MFAP3, MFAP4, MFAP5, VTN.